Relations of Homo sapiens OPLAH in Recon X, through Pathway Commons
These relations were computed from reaction records, so a cited paper may support only one of the underlying steps.

OPLAH catalyses a step that follows the step catalysed by AMT [PMID 6137189, 9751079]; GGCT [PMID 2570694, 9516961, 9751079, 17932939, 18515354, 21651516 and 1 more]; TRHDE [PMID 9751079, 10491199].
OPLAH catalyses a step that precedes the step catalysed by BCAT1 [PMID 6933702, 9165094, 9751079]; FPGS [PMID 1409616, 8662720, 9516961, 9751079, 10777604, 21651516]; GAD1 [PMID 1924293, 8088791, 9516961, 9751079, 10673368, 14691540 and 3 more]; GAD2 [PMID 1924293, 8088791, 9516961, 9751079, 10673368, 14691540 and 3 more]; GCLC [PMID 7826375, 9516961, 9675072, 9751079, 10515893, 10733484 and 3 more]; GCLM [PMID 7826375, 9516961, 9675072, 9751079, 10515893, 10733484 and 3 more]; GLUL [PMID 8551033, 9359847, 9516961, 9751079, 16267323, 18005987 and 2 more]; GOT1 [PMID 2225456, 3346220, 6930651, 7113743, 7460273, 9751079 and 3 more]; GPT [PMID 1931970, 9119391, 9516961, 9751079, 11863375, 21651516]; GPT2 [PMID 9751079, 11863375, 21651516]; HIBCH [PMID 1968061, 9751079]; KYAT1 [PMID 8908429, 9751079, 10559215, 10756023]; LGSN [PMID 9751079]; NME1 [PMID 1968061, 3511062, 9751079]; NME1-NME2 [PMID 1968061, 3511062, 9751079]; NME2 [PMID 1968061, 3511062, 9751079]; NME3 [PMID 1968061, 3511062, 9751079]; NME4 [PMID 1968061, 3511062, 9751079]; NME5 [PMID 1968061, 3511062, 9751079]; NME6 [PMID 1968061, 3511062, 9751079]; NME7 [PMID 1968061, 3511062, 9751079]; PKLR [PMID 1968061, 3511062, 9751079]; PKM [PMID 1968061, 3511062, 9751079]; PSAT1 [PMID 9516961, 9751079, 12633500, 21651516]; SLC17A6 [PMID 8632143, 9516961, 9751079, 11432869, 11698620, 12151341 and 3 more].
OPLAH catalyses a step that precedes the step catalysed by SLC17A7 [PMID 8632143, 9516961, 9751079, 11001057, 11432869, 11698620 and 5 more]; SLC17A8 [PMID 8632143, 9516961, 9751079, 11432869, 11698620, 12151341 and 4 more]; SLC25A12 [PMID 9516961, 9751079, 10369257, 10642534, 11566871, 12602510 and 5 more]; SLC25A13 [PMID 9516961, 9751079, 10369257, 10642534, 11566871, 12602510 and 5 more]; SLC25A18 [PMID 9516961, 9751079, 11897791, 14598172, 15592994, 34679360]; SLC25A22 [PMID 9516961, 9751079, 11897791, 14598172, 15592994, 34679360]; SLC3A2 [PMID 7358676, 9516961, 9751079, 11417227, 14770310, 15151999 and 1 more]; SLC7A11 [PMID 7358676, 9516961, 9751079, 11417227, 14770310, 15151999 and 1 more].
OPLAH controls consumption of 5-oxoprolinate [PMID 9751079].
OPLAH controls production of L-glutamate(1-) [PMID 9516961, 9751079, 21651516].